ICI 164384
Oncorhynchus mykiss, Comparative Toxicogenomics Database, MeSH C051781

ICI 164384 binds to protein:
- ESR1 (PMID 11162928)

Interactions in context:
- ICI 164384 inhibits the reaction [Chlordecone results in increased expression of ESR1 mRNA] (PMID 8800639)
- ICI 164384 inhibits the reaction [Hexachlorocyclohexane results in increased expression of ESR1 mRNA] (PMID 8800639)
- ICI 164384 inhibits the reaction [nonylphenol results in increased expression of ESR1 mRNA] (PMID 8800639)
